# B2M
Organism: Homo sapiens
Identifier: P61769
Protein name: Beta-2-microglobulin

Regulation collected from pathway and interaction resources:
- KLRD1 (Natural killer cells antigen CD94) acts on B2M [Baccin2019, InnateDB; PMID 18083576, 18448674]
- Signalling regulators without a cited paper, each inhibits B2M: CD28, CD80, CD86 [Wang]
- Signalling regulators without a cited paper, each activates B2M: IFNA1, IFNG [Wang]
- NFKB1 (Nuclear factor NF-kappa-B p105 subunit) induces transcription of B2M [ENCODE-proximal, GEREDB, RegNetwork, TFactS, TRED, TRRUST, DoRothEA confidence A; PMID 12480693, 2196446]
- AR (Androgen receptor) regulates transcription of B2M [HTRIdb; PMID 20610535]
- FOXP3 (Forkhead box protein P3) regulates transcription of B2M [HTRIdb; PMID 20554955]
- RELA (Transcription factor p65) induces transcription of B2M [SIGNOR, TFactS, DoRothEA confidence D; PMID 12480693]
- USF1 (Upstream stimulatory factor 1) induces transcription of B2M [GEREDB, RegNetwork, SIGNOR, TRED, TRRUST, DoRothEA confidence A; PMID 12480693]
- USF2 (Upstream stimulatory factor 2) induces transcription of B2M [GEREDB, RegNetwork, SIGNOR, TRED, TRRUST, DoRothEA confidence A; PMID 12480693]
- Transcription factors without a cited paper, each regulates transcription of B2M: SPI1 [ARACNe-GTEx, ENCODE-proximal, PAZAR, RegNetwork, TRED, DoRothEA confidence A]
- Binding partners, no direction known: B2M [BioGRID, DIP, HINT, HPRD, IntAct, Lit-BM-17; PMID 18543331, 23645685, 17108084, 18579777, 19172750, 19564620, 20826442, 21131979, 21220305, 12023961, 14698299, 15039553, 15128805, 15537658, 16089503, 16491088, 17202356, 17825839, 18332182, 18448674, 20592032, 21569201, 21645925, 22160697, 22289140, 22575645, 22645359, 23015716, 23109910, 23213214, 23236061, 23846752, 24101382, 24192765, 24338476, 24395804, 24600035, 24695216, 24829406, 25049336, 25311806, 26420657, 26429912, 26795251, 27150430, 27183389, 27239036, 27385781, 27638468, 28330995, 28552904, 28686208, 28855257, 28945243, 29025991, 29772011, 29782488, 30087334, 30365927, 30375379, 30617019, 31273318, 31296658, 31498797, 31555277, 31694909, 31765434, 31796585, 32102902, 33253560, 34006841, 34244493, 34384783, 34489470, 34535575, 35255101, 35379743, 35705051, 36864041, 37217466, 38039376, 38040419, 38684663, 38742159]; BAG6 [HPRD, SPIKE; PMID 16169070, 16713569]; CD1D [DIP, HINT, HPRD, SPIKE; PMID 17581592, 10221650, 11257307, 16007090, 19592275, 21804559, 22395072, 22995911, 23109910, 24076636, 25452463, 26875526, 38040419, 16189514]; CD8A [HINT, HPRD, Wang; PMID 21645925, 36018322, 9177355, 11914379]; FCGRT [DIP, HINT, HPRD, IntAct, SPIKE; PMID 10933786, 12006623, 20592032, 24120761, 24469444, 28330995, 28878017, 29782488, 30130439, 31104841, 31897428, 32208682, 32887891, 33961781, 34497355, 36241613]; HLA-A [HINT, HPRD, IntAct, Lit-BM-17, SPIKE, Wang; PMID 10435578, 10540345, 10593938, 10601290, 10843695, 10878370, 11287414, 11391001, 11502003, 11544315, 11584024, 12097420, 12796775, 12897781, 1448153, 14563323, 15004033, 15128805, 15537658, 15583017, 15814707, 15837811, 16041067, 16089503, 16197958, 16323248, 16388312, 16600963, 16702212, 16962135, 17142892, 17644531, 17719062, 17825839, 18275829, 18836451, 19177349, 19196958, 19234124, 19307587, 19342659, 19412183, 19542454, 19605354, 19655750, 19655751, 19698083, 19955560, 20053942, 20064447, 2038058, 20619457, 20806940, 20831383, 20844028, 21124993, 21282516, 21538979, 21543847, 21645925, 21795600, 21937447, 21943705, 22019736, 22160697, 22245737, 22952231, 23015716, 23042604, 23255554, 23566939, 23678186, 23698002, 24018270, 24163410, 24192765, 24196962, 24338476, 24395804, 24550293, 24550723, 24886641, 25311806, 25348595, 25392532, 25471691, 25505266, 2594067, 26429912, 26688548, 26758806, 26824387, 26917722, 27036003, 27183386, 27183389, 27238970, 27239036, 27385781, 27645996, 27649529, 27738054, 27903649, 28179428, 28250417, 28572406, 28615212, 28698575, 28903331, 28931605, 28945243, 28975614, 29107940, 29209312, 29441070, 29950410, 30087171, 30365927, 30617019, 30792391, 30930889, 31091334, 31324691, 31396224, 31555277, 31690625, 31723204, 31765434, 31803176, 31811120, 32102902, 32161266, 32310221, 32518267, 32532817, 32645549, 32807968, 32913893, 33074657, 33441440, 33468649, 33521593, 33649166, 34006841, 34280257, 34321228, 34384783, 34506741, 34685626, 34732890, 34857854, 35013235, 35124005, 35186375, 35255101, 35379743, 35484264, 35547730, 35667438, 35840635, 35851311, 35931021, 35948544, 35985289, 36130828, 36275878, 36302758, 36381658, 36593402, 36761745, 36806685, 37100770, 37490916, 37604828, 37661929, 37872153, 38039376, 38113889, 38377192, 38684865, 38742159, 3878413, 7694806, 7862664, 7935798, 8805302, 8906788, 8945469, 8955188, 9177355, 9586631, 9741848, 9892618, 93026, 26439010, 16189514]; HLA-B [BioGRID, DIP, HINT, HPRD, IntAct, Lit-BM-17, SPIKE; PMID 12244049, 17057332, 10975842, 1525820, 8624812, 11738047, 11823531, 12391232, 12530975, 12939341, 14555655, 14734527, 15226359, 15494511, 15537660, 15657948, 15713487, 15849183, 16081817, 16148129, 16186824, 16221670, 16275762, 16951352, 16963442, 17259989, 18270323, 18540051, 18549801, 18650441, 19139173, 19167249, 19617632, 20064448, 20212169, 20483993, 20566715, 20616031, 20934997, 21280120, 22020283, 22140258, 22323539, 22343629, 22645359, 22722860, 23161907, 23236061, 23521884, 23569211, 23749632, 24018270, 2450918, 24509977, 24563253, 24600035, 24759101, 24829406, 25028510, 25355921, 25452463, 25480565, 25808313, 25855358, 26748477, 26983786, 27045007, 27638468, 27649529, 28218747, 28552904, 28615212, 28686208, 29437277, 29441070, 29531227, 29735483, 30053426, 30315122, 30410026, 30575715, 31226552, 31296658, 31601650, 31740583, 32117305, 32404419, 32817371, 33945786, 33961781, 34244493, 34489470, 35310951, 35964029, 36115831, 36477533, 36897229, 37217466, 37296297, 37353482, 37596268, 37811811, 38684663, 38742159, 3878413, 8624811, 8976183, 9878435, 25740999, 26186194, 26439010, 16189514]; HLA-C [HINT, HPRD, IntAct, SPIKE; PMID 10429675, 10850706, 11323700, 24018270, 24990997, 27649529, 28649982, 28855257, 33740187, 33846289, 33961781, 34967442, 35587797, 35667438, 37330172, 2450918, 16189514]; HLA-G [HINT, HPRD, SPIKE; PMID 10634787, 15718280, 16455647, 17056715, 18332182, 20122941, 24018270, 31273318, 31694909, 9228302, 16189514]; MR1 [DIP, HINT, IntAct; PMID 23051753, 23846752, 24101382, 24695216, 25049336, 26795251, 28166217, 31857486, 32123373, 32341160, 32709702, 32817339, 34845016, 36018322, 36403855, 37382893]; PCOLCE [HINT, Lit-BM-17; PMID 18164932, 24117177]; PRSS23 [HPRD, SPIKE; PMID 16169070]

Intercellular roles and location: cell surface ligand, ecm, extracellular, intracellular, secreted, transmembrane